Target: PIDD1
Organism: Homo sapiens
Identifier: C0HMD6
Protein name: PIDD1 alternative open reading frame protein

Regulation collected from pathway and interaction resources:
ATM (Serine-protein kinase ATM) activates PIDD1 [PhosphoSite, REACH, Reactome, SIGNOR, Sparser, iPTMnet; PMID 25301067, 22854598, 24309929, 28432080, 32755587]
TP53 (Cellular tumor antigen p53) activates PIDD1 [ACSN, SPIKE, Wang; PMID 10973264, 15073321]
ANKRD26 (Ankyrin repeat domain-containing protein 26) activates PIDD1 [SIGNOR; PMID 33350486]
TP53 (Cellular tumor antigen p53) induces transcription of PIDD1 [DoRothEA-reviews, GEREDB, KEGG, PAZAR, TFactS, DoRothEA confidence A; PMID 17437012]
PANDA acts on PIDD1 [ncRDeathDB; PMID 21642992]
Binding partners, no direction known: CCDC85B [HPRD, SPIKE; PMID 16189514]; EFEMP2 [HPRD, SPIKE; PMID 16189514, 16713569]; MDFI [HPRD, IntAct, SPIKE; PMID 16189514, 19060904, 16713569]; PIDD1 [HINT, SPIKE; PMID 17159900, 17289572]

Intercellular roles and location: intracellular